Organism: Homo sapiens

Receptors in cell-cell communication lists:
- FFAR2 (Free fatty acid receptor 2): listed by MEBOCOST, MetaLinksDB; metabolite receptor; metabolite activation; metabolite binding; score 992
- FFAR3 (Free fatty acid receptor 3): listed by MEBOCOST, MetaLinksDB; metabolite receptor; metabolite activation; metabolite binding; score 938

Ligand: Propionic acid